Hydroxyurea Drug Metabolism (SMP0130495)

Organism: Homo sapiens
Category: Metabolite Pathway / Metabolic

Summary
Hydroxyurea is a drug that is not metabolized by the human body as determined by current research and biotransformer analysis. Hydroxyurea passes through the liver and is then excreted from the body mainly through the kidney.

Proteins
Solute carrier organic anion transporter family member 1B1 (SLCO1B1, Q9Y6L6)

Compounds and other labels in the diagram
Hydroxyurea; Liver

References
PMID 29126136, PMID 10358072, PMID 10601278, PMID 10644574